Curated chemical-gene interactions, Comparative Toxicogenomics Database
Organism: Homo sapiens

Interactions in context:
- the compound analog binds to and results in decreased activity of ADAMTS5 protein (PMID 21417219)

Compound: 2-phenylcyclopropanecarboxylic acid (MeSH C108892)
